Pathway figure: Working model of the MoSwa2‐mediated secretion pathway
Paper: Auxilin‐like protein MoSwa2 promotes effector secretion and virulence as a clathrin uncoating factor in the rice blast fungus Magnaporthe o ryzae . Muxing Liu, et al. New Phytol. 2021 Apr;230(2):720-736. PMC8048681, F9
Candidate Homo sapiens genes, from OCR of the figure and alias matching: CLTB, CLTA, CLTC

Caption: Working model of the MoSwa2‐mediated secretion pathway. During clathrin‐mediated endocytosis (CME), clathrin‐coated vesicles (CCV) mainly function in extracellular material uptake from the surface into intracellular compartments, endosomes or vacuole (V) for degradation (McMahon & Boucrot, ). The uncoating process of CCV is regulated by auxilin‐like protein Swa2, allowing the detached and uncoated vesicle to move to and fuse with its target endosome (Fotin et al., ; Xing et al., ). During the early secretory pathway, the COPII‐associated process mainly functions in cargo transport from the endoplasmic reticulum (ER) to the Golgi apparatus (G). The COPII coat consists of an inner shell (Sec23/Sec24) that sorts cargo and an outer shell (Sec13/Sec31) (Gurkan et al., ). There are two distinct secretory pathways for effector proteins secretion in Magnaporthe oryzae, Cytoplasmic effectors are delivered into the host via BIC and apoplastic effectors are secreted into the EIHM. Both pathways rely on vesicle transport initiated from ER (Khang et al., ; Giraldo et al., ). Here, MoSwa2 functions as an uncoating factor for CCV coats via phosphorylation by actin‐regulating kinase MoArk1, which displays conserved functions important in endocytosis via substrate phosphorylation in thee CME process (X. Li et al., ). MoSwa2 also functions as an uncoating factor for COPII in the early secretory pathway, via interacting with COPII subunits MoSec24‐2 to mediate cytoplasmic and apoplastic extracellular effector secretion to inhibit the host immune response.
